L 703606
Rattus norvegicus, Comparative Toxicogenomics Database, MeSH C076851

L 703606 results in increased activity of protein:
- Tac1 (PMID 14985054)

Interactions in context:
- 6-Cyano-7-nitroquinoxaline-2,3-dione inhibits the reaction [L 703606 results in increased activity of TAC1 protein] (PMID 14985054)
- cyclo(Gln-Trp-Phe-Gly-Leu-Met) inhibits the reaction [L 703606 results in increased activity of TAC1 protein] (PMID 14985054)
